Reaction: H2O + Neu5Ac-DSPE <-> N-Acetylneuraminate + DSPE (SABIO-RK)
MetaNetX Reaction: MNXR132223

Influenza B virus: exo-alpha-sialidase (EC 3.2.1.18). Source: An O-glycoside of sialic acid derivative that inhibits both hemagglutinin and sialidase activities of influenza viruses (PMID 11971862).
  - H2O + Neu5Ac-DSPE => DSPE + N-Acetylneuraminate; inhibited by Neu5Ac3alphaF-DSPE
  - Neu5Ac-DSPE + H2O => N-Acetylneuraminate + DSPE; inhibited by Neu5Ac3alphaF-DSPE
  - H2O + Neu5Ac-DSPE => N-Acetylneuraminate + DSPE; inhibited by Neu5Ac3alphaF-DSPE
Influenza B virus: exo-alpha-sialidase (EC 3.2.1.18), NA (B6ZII8). Source: An O-glycoside of sialic acid derivative that inhibits both hemagglutinin and sialidase activities of influenza viruses (PMID 11971862).
  - Neu5Ac-DSPE + H2O => DSPE + N-Acetylneuraminate; inhibited by Neu5Ac3alphaF-DSPE
Influenza B virus: exo-alpha-sialidase (EC 3.2.1.18), F1SXA9. Source: An O-glycoside of sialic acid derivative that inhibits both hemagglutinin and sialidase activities of influenza viruses (PMID 11971862).
  - Neu5Ac-DSPE + H2O => N-Acetylneuraminate + DSPE; inhibited by Neu5Ac3alphaF-DSPE
Influenza B virus: exo-alpha-sialidase (EC 3.2.1.18), I1Z2N5. Source: An O-glycoside of sialic acid derivative that inhibits both hemagglutinin and sialidase activities of influenza viruses (PMID 11971862).
  - H2O + Neu5Ac-DSPE => N-Acetylneuraminate + DSPE; inhibited by Neu5Ac3alphaF-DSPE
Influenza B virus: exo-alpha-sialidase (EC 3.2.1.18), NA (P03468). Source: An O-glycoside of sialic acid derivative that inhibits both hemagglutinin and sialidase activities of influenza viruses (PMID 11971862).
  - Neu5Ac-DSPE + H2O => DSPE + N-Acetylneuraminate; inhibited by Neu5Ac3alphaF-DSPE
Influenza B virus: exo-alpha-sialidase (EC 3.2.1.18), Q0KJ28. Source: An O-glycoside of sialic acid derivative that inhibits both hemagglutinin and sialidase activities of influenza viruses (PMID 11971862).
  - H2O + Neu5Ac-DSPE => N-Acetylneuraminate + DSPE; inhibited by Neu5Ac3alphaF-DSPE
Influenza B virus: exo-alpha-sialidase (EC 3.2.1.18), NA (Q67026). Source: An O-glycoside of sialic acid derivative that inhibits both hemagglutinin and sialidase activities of influenza viruses (PMID 11971862).
  - Neu5Ac-DSPE + H2O => DSPE + N-Acetylneuraminate; inhibited by Neu5Ac3alphaF-DSPE
Influenza B virus: exo-alpha-sialidase (EC 3.2.1.18), NA (Q6XUE4). Source: An O-glycoside of sialic acid derivative that inhibits both hemagglutinin and sialidase activities of influenza viruses (PMID 11971862).
  - H2O + Neu5Ac-DSPE => N-Acetylneuraminate + DSPE; inhibited by Neu5Ac3alphaF-DSPE
Influenza B virus: exo-alpha-sialidase (EC 3.2.1.18), NA (Q75VQ4). Source: An O-glycoside of sialic acid derivative that inhibits both hemagglutinin and sialidase activities of influenza viruses (PMID 11971862).
  - H2O + Neu5Ac-DSPE => N-Acetylneuraminate + DSPE; inhibited by Neu5Ac3alphaF-DSPE
Influenza B virus: exo-alpha-sialidase (EC 3.2.1.18), Q7TH33. Source: An O-glycoside of sialic acid derivative that inhibits both hemagglutinin and sialidase activities of influenza viruses (PMID 11971862).
  - H2O + Neu5Ac-DSPE => N-Acetylneuraminate + DSPE; inhibited by Neu5Ac3alphaF-DSPE